Regulation of gap junction activity

Organism: Homo sapiens
Source: Reactome R-HSA-191650

Src is believed to suppress gap junction communication by phosphorylating Cx43.
The kinases c-Src (Giepmans et al. 2001; Sorgen et al. 2004), PKc (Lin et al. 2003) and MAPK (Mograbi et al. 2003) play an essential role in the phosphorylation of Cx which leads to its degradation. c-Src appears to associate with and phosphorylate Cx43 leading to closure of gap junctions. Evidence suggests that v-src may activate MAPK, which in turn phosphorylates Cx43 on serine sites leading to channel gating (Zhou et al. 1999).
PMID: 11124251, 12807735, 15492000, 10085299, 14638725

Parent pathway: Gap junction trafficking and regulation

Steps in order:

Step 1. Association of Cx43 with TJP1
Reaction: Connexin 43 connexon in Golgi transport vesicle [Golgi-associated vesicle membrane] + TJP1 [cytosol] → Cx43:TJP1 [Golgi-associated vesicle membrane]
Inhibited by: TJP1:E pentamer [endoplasmic reticulum-Golgi intermediate compartment membrane] (active unit: Ub-3xPalmC-E pentamer)
Connexin-interacting proteins appear to function in regulating gap junction formation and communication. TJP1 (ZO-1) has been shown to alter the membrane localization of Cx43 and plays a role in regulating Cx43-mediated gap junctional communication in osteoblastic cells (Laing et al. 2005). TJP1 (ZO-1) may function in the delivery of Cx43 from a lipid raft domain to gap junctional plaques, which may be an important regulatory step in gap junction formation.
SARS-CoV-2 infection targets PDZ-containing TJP1 that is recognized by the viral E protein causing barrier dysfunction (Shepley-McTaggart A et al. 2021).
Where:
  Connexin 43 connexon in Golgi transport vesicle = complex of 6 GJA1
  Cx43:TJP1 = complex of Connexin 43 connexon in Golgi transport vesicle, TJP1
  TJP1:E pentamer = complex of Ub-3xPalmC-E pentamer, TJP1
  Ub-3xPalmC-E pentamer = complex of 5 Ub-3xPalmC-E
  Ub-3xPalmC-E: with palmitoylated-L-cysteine at 40, palmitoylated-L-cysteine at 43, palmitoylated-L-cysteine at 44, ubiquitinylated lysine at 63
PMID: 34106957, 15855237
Leads to: step 2

Step 2. c-src associates with Cx43 in gap junctions
Reaction: Cx43 :ZO-1 gap junction [plasma membrane] + 12 SRC-2 [cytosol] → Cx43:ZO-1:c-src gap junction [plasma membrane]
c-src has been shown to interact with Cx43 (Giepmans et al., 2001). Models describing v-src mediated Cx43 channel gating propose that the initial interaction between v-src and Cx43 may occur via a SH3 domain interaction (see Lau 2005).
Where:
  Cx43 :ZO-1 gap junction = complex of 2 6xGJA1:6xTJP1 hemi-channel
  6xGJA1:6xTJP1 hemi-channel = complex of 6 GJA1, 6 TJP1
  Cx43:ZO-1:c-src gap junction = complex of 2 Cx43:ZO-1:c-src hemi-channel
  Cx43:ZO-1:c-src hemi-channel = complex of 6xGJA1:6xTJP1 hemi-channel, 6 SRC-2
PMID: 11124251, 15998870
Leads to: step 3

Step 3. Phosphorylation of Cx43 by c-src
Reaction: Cx43:ZO-1:c-src gap junction [plasma membrane] + 12 ATP [cytosol] → phospho-Y265 Cx43:ZO-1 gap junction [plasma membrane] + 12 ADP [cytosol]
Enzyme or catalyst: Cx43:ZO-1:c-src gap junction [plasma membrane], protein tyrosine kinase activity (active unit: SRC-2) (EC 2.7.10.2)
c-Src phosphorylates Cx43 on Tyr 265.
Where:
  phospho-Y265 Cx43:ZO-1 gap junction = complex of 2 phospho-Y265 Cx43:ZO-1:c-src hemi-channel, 12 SRC-2
  phospho-Y265 Cx43:ZO-1:c-src hemi-channel = complex of 6 p-Y265-GJA1, 6 TJP1
  p-Y265-GJA1: with O4'-phospho-L-tyrosine at 265
PMID: 12506110
Leads to: step 4

Step 4. Closure of gap junction
Reaction: c-src-associated Cx43 junctional channel → closed Cx43 junctional channel
Location: plasma membrane
The closure of Cx43 gap junction channels is observed following src-mediated Cx43 phosphorylation.
Where:
  c-src-associated Cx43 junctional channel = complex of 2 c-src associated cx43 hemi-channel
  c-src associated cx43 hemi-channel = complex of 6 p-Y265-GJA1, 6 SRC-2
  closed Cx43 junctional channel = complex of 2 c-src associated cx43 hemi-channel
PMID: 12907686

Participating genes (3): GJA1, SRC, TJP1
Severe acute respiratory syndrome coronavirus 2 genes: E